A KEGG ortholog group

[Pathways]
  Transcriptional misregulation in cancer (map05202)
  MicroRNAs in cancer (map05206)
  Prostate cancer (map05215)

[Diseases]
  Fuchs corneal dystrophy (H00960)
  Posterior polymorphous corneal dystrophy (H00961)

[Functional classification]
  KEGG Orthology (KO) > Brite Hierarchies > Protein families: genetic information processing > Transcription factors
  Transcription factors > Eukaryotic type > Helix-turn-helix > Homeo domain ZF

This ortholog is zinc finger homeobox protein 1.
KEGG ortholog K09299
Symbol: ZEB1

[Genes in model organisms]
  Homo sapiens (human): ZEB1
  Mus musculus (house mouse): Zeb1
  Rattus norvegicus (rat): Zeb1
  Danio rerio (zebrafish): zeb1a, zeb1b

[References]
  Williams TM et al. Identification of a zinc finger protein that inhibits IL-2 gene expression. Science 254:1791-4 (1991) PMID:1840704
